Kinetic measurements of one enzymatic reaction
Homo sapiens: enzyme, APAF1 (O14727), CASP9 (P55211), APAF1 (O14727), CASP9 (P55211), XIAP (P98170), XIAP (P98170). Source: Mathematical modeling identifies inhibitors of apoptosis as mediators of positive feedback and bistability (PMID 16978046).
  - forward direction

Reaction: Apaf-1-Caspase-9 complex + XIAP <-> Apaf-1-Caspase-9-XIAP complex (SABIO-RK)